MNXR168003: reaction in the MetaNetX namespace

Reaction: H(+) + 1,2-dioctanoyl-sn-glycero-3-phosphate + choline = 1,2-dioctanoyl-sn-glycero-3-phosphocholine + H2O
Mass and charge balanced.
Compounds:
- H(+) (MNXM1; mnx:PROTON), H, charge 1, SMILES [H+]
- 1,2-dioctanoyl-sn-glycero-3-phosphate (MNXM67267; chebi:78229), C19H35O8P, charge -2, SMILES CCCCCCCC(=O)OC[C@H](COP(=O)([O-])[O-])OC(=O)CCCCCCC
- choline (MNXM90; chebi:15354), C5H14NO, charge 1, SMILES C[N+](C)(C)CCO
- 1,2-dioctanoyl-sn-glycero-3-phosphocholine (MNXM70754; chebi:78228), C24H48NO8P, charge 0, SMILES CCCCCCCC(=O)OC[C@H](COP(=O)([O-])OCC[N+](C)(C)C)OC(=O)CCCCCCC
- H2O (WATER; mnx:WATER), H2O, charge 0, SMILES [H]O[H]

The same reaction in each source database:
- Rhea 41416: 1,2-dioctanoyl-sn-glycero-3-phosphocholine + H2O = 1,2-dioctanoyl-sn-glycero-3-phosphate + choline + H(+)
